One subsystem of Corynebacterium tuberculostearicum strain DSM 44922 (BioModels MODEL2407310001), a genome-scale metabolic model of Corynebacterium tuberculostearicum: 18 reactions and 15 genes.
The model assigns no subsystems; reactions are grouped by the KEGG pathway of their KEGG reaction, so a group may be only a fragment of its pathway.

1. 3-hydroxyacyl-CoA dehydratase (3-hydroxybutanoyl-CoA), EC 4.2.1.150, 4.2.1.17, 4.2.1.55
   (S)-3-Hydroxybutanoyl-CoA ⇌ Crotonoyl-CoA + H2O  (cytosol)

2. Formate-tetrahydrofolate ligase, EC 6.3.4.3
   ATP + Formate + 5,6,7,8-Tetrahydrofolate → 10-Formyltetrahydrofolate + ADP + Phosphate  (cytosol)
   Genes: WP_179386510.1

3. Methenyltetrahydrofolate cyclohydrolase, EC 1.5.1.15, 3.5.4.9
   H2O + 5,10-Methenyltetrahydrofolate ⇌ 10-Formyltetrahydrofolate + H+  (cytosol)
   Genes: WP_150850691.1 or WP_179386510.1

4. Fumarase, EC 4.2.1.2
   Fumarate + H2O ⇌ L-Malate  (cytosol)
   Genes: WP_179386293.1

5. Malate dehydrogenase, EC 1.1.1.299, 1.1.1.37
   L-Malate + NAD+ ⇌ H+ + NADH + Oxaloacetate  (cytosol)
   Genes: I6I74_RS02605 [WP_179386882_1]

6. 3-hydroxyacyl-CoA dehydrogenase (acetoacetyl-CoA), EC 1.1.1.35
   (S)-3-Hydroxybutanoyl-CoA + NAD+ → Acetoacetyl-CoA + H+ + NADH  (cytosol)

7. 3-ketoacyl-CoA thiolase, EC 2.3.1.9
   Acetoacetyl-CoA + CoA → 2 Acetyl-CoA  (cytosol)

8. Phosphotransacetylase, EC 2.3.1.8
   Acetyl-CoA + Phosphate ⇌ Acetyl phosphate + CoA  (cytosol)
   Genes: WP_179387028.1

9. Acetyl-CoA carboxylase, EC 6.4.1.2
   Acetyl-CoA + ATP + Bicarbonate → ADP + Malonyl CoA + Phosphate  (cytosol)
   Genes: rsmD [WP_005327804_1]

10. 3-Hydroxypropionyl-CoA hydro-lyase, EC 4.2.1.116, 4.2.1.17
   3-Hydroxypropionyl-CoA ⇌ H2O + Propenoyl-CoA  (cytosol)

11. Propanoyl-CoA:NADP+ 2-oxidoreductase, EC 1.3.1.-, 1.3.1.84
   NADP+ + Propanoyl-CoA ⇌ H+ + NADPH + Propenoyl-CoA  (cytosol)
   Genes: WP_179387129.1

12. Isocitrate dehydrogenase (NADP), EC 1.1.1.42
   Isocitrate + NADP+ ⇌ 2-Oxoglutarate + CO2 + NADPH  (cytosol)
   Genes: WP_179387428.1

13. Methylenetetrahydrofolate dehydrogenase (NADP), EC 1.5.1.5
   5,10-Methylenetetrahydrofolate + NADP+ ⇌ 5,10-Methenyltetrahydrofolate + NADPH  (cytosol)
   Genes: WP_150850691.1

14. 5,10-methylenetetrahydrofolate reductase (NADH), EC 1.5.1.20
   2 H+ + 5,10-Methylenetetrahydrofolate + NADH → 5-Methyltetrahydrofolate + NAD+  (cytosol)
   Genes: WP_179387196.1

15. Pyruvate carboxylase, EC 6.4.1.1
   ATP + Bicarbonate + Pyruvate → ADP + H+ + Oxaloacetate + Phosphate  (cytosol)
   Genes: WP_179387446.1

16. Propionyl-CoA carboxylase, EC 6.4.1.3
   ATP + Bicarbonate + Propanoyl-CoA → ADP + H+ + (S)-Methylmalonyl-CoA + Phosphate  (cytosol)
   Genes: WP_179387452.1 and WP_179387459.1 and WP_179387460.1

17. Succinyl-CoA synthetase (ADP-forming), EC 6.2.1.5
   ATP + CoA + Succinate ⇌ ADP + Phosphate + Succinyl-CoA  (cytosol)
   Genes: WP_179386945.1

18. Succinyl-coA reductase (NADPH), EC 1.2.1.76
   H+ + NADPH + Succinyl-CoA ⇌ CoA + NADP+ + Succinic semialdehyde  (cytosol)
   Genes: WP_179387122.1

Subsystem: Carbon fixation pathways in prokaryotes